Candidate Homo sapiens genes, from OCR of the figure and alias matching: EGFR, LRP6, LRP5, RAC1, CTNNB1, PTEN

Caption: Context-specific key drivers of macropinocytosis have been identified in multiple cancer types. The activation of the Ras pathway, by oncogenic mutation, integrin nanoclustering, or receptor tyrosine kinases, including EGFR and PDGFR, activates downstream effectors such as PI3K, Rac1, and Pak, which are well-known modulators of macropinocytosis. PTEN loss and activation of AMPK can activate PI3K and Rac1 to trigger macropinocytosis in a KRas-independent manner. In addition, the activation of Frizzled (Fz) and LRP5/6 receptors activates the canonical Wnt pathway through inducing the accumulation and nuclear translocation of β-catenin, which in turn activates Pak in a transcription-dependent manner.
Paper: Macropinocytosis in Cancer: A Complex Signaling Network. Yijuan Zhang, et al. Trends Cancer. ;5(6):332-334. PMC7325493, F1
Pathway figure: Complex Signaling Network Driving Macropinocytosis in Cancer
